Target: CPN1
Organism: Homo sapiens
Identifier: P15169
Protein name: Carboxypeptidase N catalytic chain

Regulation collected from pathway and interaction resources:
TP73 (Tumor protein p73) regulates transcription of CPN1 [HTRIdb; PMID 21245298]
Binding partners, no direction known: CREB3 [KEGG]; NR4A1 [KEGG]; NR5A1 [KEGG]; PBX1 [KEGG]; SF1 [KEGG]; SP1 [KEGG]; TAS1R3 [KEGG]

Intercellular roles and location: extracellular, intracellular, receptor, secreted, secreted enzyme, secreted peptidase